Reactions and enzymes of one metabolic pathway
1. UDP-glucose + cis-zeatin = UDP + O-beta-D-glucosyl-cis-zeatin
   enzyme: trans-zeatin O-beta-D-glucosyltransferase (EC 2.4.1.203); cis-zeatin O-beta-D-glucosyltransferase (EC 2.4.1.215)
   note: natural substrates
   ids: KEGG R07260; MetaCyc RXN-4735; SABIO-RK 8782; BRENDA BR29478
2. UDP-glucose + trans-zeatin = UDP + O-beta-D-glucosyl-trans-zeatin
   enzyme: trans-zeatin O-beta-D-glucosyltransferase (EC 2.4.1.203)
   note: natural substrates
   ids: KEGG R02118; MetaCyc RXN-4723; SABIO-RK 9235; BRENDA BR47514
3. Dihydrozeatin + UDP-glucose <=> Dihydrozeatin-O-glucoside + UDP
   enzyme:  (EC 2.4.1)
   note: natural substrates
   ids: KEGG R08076; MetaCyc RXN-4726
4. UDP-alpha-D-glucose + dihydrozeatin-9-N-glucoside = H+ + dihydrozeatin-9-N-glucoside-O-glucoside + UDP
   enzyme:  (EC 2.4.1)
   note: natural substrates
   ids: MetaCyc RXN-4737
Gene names in square brackets are Swiss-Prot proteins with that EC number.

Pathway: cytokinin-O-glucosides biosynthesis (MetaCyc pathway; reactions matched in BKMS-react)